SynGO synapse annotation of Cacna1d
GO-CAM causal activity model. Organism: Mus musculus.
Rationale: confocal immunofluorescence using antibodies to detect Cav1.3 and co-stained for the presynaptic (ribbon synapse) protein Ribeye. This staining was completely absent in a Cav1.3 KO mouse. 20/11/2017 Pim - Annotation supported by remark by the authors; "To approximate the number of CaV1.3 channels per active zone, we first estimated the number of ribbon synapses per IHC (Khimich et al., 2005) by counting juxtaposed pairs of RIBEYE-labeled ribbons and postsynaptic glutamate receptor-immunoreactive spots in 3D reconstructions from confocal sections (Fig. 1G)." - Based on the known transmembrane topology of the protein, the "integral component of ... membrane" term was chosen.. Experimental description: "freshly dissected organs of Corti from Naval Medical Research Institute mice"
Gene products: Cacna1d

Annotated activities:
1. activity of Cacna1d [confocal microscopy, immunodetection assay: PMID 16354915]
   occurs in: presynaptic active zone membrane (part of cochlear hair cell ribbon synapse) [PMID 16354915]